Metabolic pathways associated with PM (A) and MT (B) in uterine tissue
Uterine Metabolomics Reveals Protection of Taohong Siwu Decoction Against Abnormal Uterine Bleeding. Yanyan Zhang, et al. Front Pharmacol. 2020;11:507113. PMC7518030, F6

Metabolic pathways associated with PM (A) and MT (B) in uterine tissue. Red: increased metabolites level; Green: decreased metabolites level; solid arrows: direct metabolic relationship; dashed arrows: indirect metabolic relationship; Blue box: metabolic pathway of metabolites.
